A lipid-related gene of Arabidopsis thaliana (LIPID MAPS Proteome Database).

GO function: phosphatidylinositol binding (IEA)
Domains: Phox homologous domain; Phox-associated domain; Sorting nexin, C-terminal

This is AT2G15900, phox domain-containing protein (Arabidopsis thaliana).